oxidative phosphorylation (GO:0006119)
Organism: Schizosaccharomyces pombe
Type: Gene Ontology causal activity model
https://www.pombase.org/term/GO:0006119
Add etf1 complex
PC: added CHEBI:16389 as an output of complex III for joining with pyrimidine metabolism pathway
Testing how a complex renders. Waiting for the other complexes to build electron transport chain

Activities in causal order:
1. electron-transferring-flavoprotein dehydrogenase activity, enabled by cir2 [GO_REF:0000033]
   occurs in: mitochondrial inner membrane [GO_REF:0000033]
   part of: electron transport chain [GO_REF:0000033]
   provides input for step 11 (respiratory chain complex III quinol-cytochrome-c reductase activity) [GO_REF:0000033]
2. ATPase inhibitor activity, enabled by inh1 [GO_REF:0000024]
   occurs in: mitochondrion [GO_REF:0000024]
   part of: proton motive force-driven mitochondrial ATP synthesis [GO_REF:0000051]
   directly negatively regulates (-) step 15 (proton-transporting ATP synthase complex proton-transporting ATP synthase activity, rotational mechanism) [GO_REF:0000024]
3. molecular carrier activity, enabled by coq10 [GO_REF:0000024]
   occurs in: mitochondrial inner membrane [GO_REF:0000024]
   output: coenzyme Q10 (located in mitochondrial inner membrane) [GO_REF:0000024]
   part of: ubiquinone metabolic process [GO_REF:0000024]
4. NADH dehydrogenase (quinone) (non-electrogenic) activity, enabled by nde1 [GO_REF:0000116]
   coenzyme Q10 (located in mitochondrial inner membrane) + NADH(2-) (located in cytosol) => ubiquinol (located in mitochondrial inner membrane) + NAD(1-) (located in cytosol) [GO_REF:0000116]
   occurs in: mitochondrial inner membrane [GO_REF:0000024]
   part of: mitochondrial electron transport, NADH to ubiquinone [GO_REF:0000111]
5. NADH dehydrogenase (quinone) (non-electrogenic) activity, enabled by ndi1 [GO_REF:0000024]
   coenzyme Q10 (located in mitochondrial inner membrane) + NADH(2-) (located in mitochondrial matrix) => ubiquinol (located in mitochondrial inner membrane) + NAD(1-) (located in mitochondrial matrix) [GO_REF:0000024, GO_REF:0000116]
   occurs in: mitochondrial matrix [GO_REF:0000024]
   part of: mitochondrial electron transport, NADH to ubiquinone [GO_REF:0000024]
6. activity of sdh8 [GO_REF:0000015]
   occurs in: mitochondrial matrix [GO_REF:0000024]
   part of: mitochondrial respiratory chain complex II assembly [GO_REF:0000033]
   is constitutively upstream of step 7 (respiratory chain complex II (succinate dehydrogenase) succinate dehydrogenase (quinone) activity) [GO_REF:0000015]
7. succinate dehydrogenase (quinone) activity, enabled by respiratory chain complex II (succinate dehydrogenase) (made of sdh1, sdh2, sdh3, sdh4) [GO_REF:0000024]
   occurs in: mitochondrial inner membrane [GO_REF:0000051]
   output: ubiquinol (located in mitochondrial inner membrane) [GO_REF:0000033]
   part of: mitochondrial electron transport, succinate to ubiquinone [GO_REF:0000111]
8. flavin-dependent sulfhydryl oxidase activity, enabled by erv1 [GO_REF:0000024]
   occurs in: mitochondrial intermembrane space [GO_REF:0000024]
   part of: mitochondrial electron transport, cytochrome c to oxygen [GO_REF:0000024]
   provides input for step 13 (cyc1 electron transfer activity)
9. electron transfer activity, enabled by etf1 [GO_REF:0000002, GO_REF:0000033]
   occurs in: mitochondrial matrix [GO_REF:0000024]
   part of: fatty acid beta-oxidation using acyl-CoA dehydrogenase [GO_REF:0000033]
   provides input for step 11 (respiratory chain complex III quinol-cytochrome-c reductase activity) [GO_REF:0000002, GO_REF:0000033]
10. electron transfer activity, enabled by etf2 [GO_REF:0000002, GO_REF:0000033]
   occurs in: mitochondrial matrix [GO_REF:0000024]
   part of: fatty acid beta-oxidation using acyl-CoA dehydrogenase [GO_REF:0000033]
   provides input for step 11 (respiratory chain complex III quinol-cytochrome-c reductase activity) [GO_REF:0000002, GO_REF:0000033]
11. quinol-cytochrome-c reductase activity, enabled by respiratory chain complex III (made of cob1, cyt1, qcr10, qcr2, qcr6, qcr7, qcr8, qcr9, rip1) [GO_REF:0000033]
   ubiquinol (located in mitochondrial inner membrane) => ubiquinones (located in mitochondrial inner membrane) [GO_REF:0000033]
   occurs in: mitochondrial inner membrane [GO_REF:0000051]
   part of: mitochondrial electron transport, ubiquinol to cytochrome c [GO_REF:0000033]
   provides input for step 13 (cyc1 electron transfer activity) [GO_REF:0000033]
12. holocytochrome-c synthase activity, enabled by cyc3 [GO_REF:0000024, GO_REF:0000033, GO_REF:0000116]
   occurs in: mitochondrial intermembrane space [GO_REF:0000024]
   part of: cytochrome c biosynthetic process [GO_REF:0000111]
   is constitutively upstream of step 13 (cyc1 electron transfer activity) [GO_REF:0000024, GO_REF:0000033, GO_REF:0000116]
13. electron transfer activity, enabled by cyc1 [GO_REF:0000033]
   occurs in: mitochondrial intermembrane space [GO_REF:0000033]
   part of: mitochondrial electron transport, cytochrome c to oxygen [GO_REF:0000033]
   provides input for step 14 (respiratory chain complex IV cytochrome-c oxidase activity) [GO_REF:0000033]
14. cytochrome-c oxidase activity, enabled by respiratory chain complex IV (made of cox1, cox12, cox13, cox2, cox3, cox4, cox5, cox6, cox7, cox8, cox9) [GO_REF:0000051]
   occurs in: mitochondrial inner membrane [GO_REF:0000051]
   part of: mitochondrial electron transport, cytochrome c to oxygen [GO_REF:0000051]
   provides input for step 15 (proton-transporting ATP synthase complex proton-transporting ATP synthase activity, rotational mechanism) [GO_REF:0000051]
15. proton-transporting ATP synthase activity, rotational mechanism, enabled by proton-transporting ATP synthase complex (made of atp1, atp14, atp15, atp16, atp17, atp18, atp19, atp2, atp20, atp3, atp4, atp5, atp6, atp7, atp8, atp9, tim11) [PMID 15282184]
   occurs in: mitochondrial inner membrane [PMID 15282184]
   part of: proton motive force-driven mitochondrial ATP synthesis [PMID 15282184]

Gene products: atp1, atp14, atp15, atp16, atp17, atp18, atp19, atp2, atp20, atp3, atp4, atp5, atp6, atp7, atp8, atp9, cir2, cob1, coq10, cox1, cox12, cox13, cox2, cox3, cox4, cox5, cox6, cox7, cox8, cox9, cyc1, cyc3, cyt1, erv1, etf1, etf2, inh1, nde1, ndi1, qcr10, qcr2, qcr6, qcr7, qcr8, qcr9, rip1, sdh1, sdh2, sdh3, sdh4, sdh8, tim11